Causal activity model. Organism: Homo sapiens.

1. hydrolase activity, acting on glycosyl bonds, enabled by CTBS [PMID 1527079, PMID 16115860, PMID 16794344]
   alpha-D-Manp-(1->3)-[alpha-D-Manp-(1->6)]-beta-D-Manp-(1->4)-beta-D-GlcpNAc-(1->4)-D-GlcpNAc => N-[(3R,4R,5S,6R)-5-[(2S,3S,4S,5R,6R)-3,5-Dihydroxy-4-[(2S,3S,4S,5S,6R)-3,4,5-trihydroxy-6-(hydroxymethyl)oxan-2-yl]oxy-6-[[(2S,3S,4S,5S,6R)-3,4,5-trihydroxy-6-(hydroxymethyl)oxan-2-yl]oxymethyl]oxan-2-yl]oxy-2,4-dihydroxy-6-(hydroxymethyl)oxan-3-yl]acetamide [PMID 16115860]
   part of: carbohydrate catabolic process [PMID 16115860]

Gene products: CTBS

Model: Reducing-end exoglycosidase activity of CTBS acting on mannotriose-di-(N-acetyl-D-glucosamine), involved in glycan degradation (Human)